Pathway figure: Developmental neurotoxicity induced by anesthetics targeting GABAARs
Paper: From neurotoxicity to neuroprotection: Rethinking GABAAR-targeting anesthetics. Yubao Li, et al. Cell Biol Toxicol. 2025 Jun 14;41(1). PMC12167312, F1
Automatic matches of the figure's words to Homo sapiens gene names (unchecked): BDNF, TLR4, MTOR, MYD88, TRAF6, BACH1, BAX, BID

Caption: Mechanisms of developmental neurotoxicity induced by anesthetics targeting GABAARs. Anesthetic drugs target GABAAR in immature neurons, leading to developmental neurotoxicity. Black arrows represent the direct effects of anesthetic drugs on immature neurons, while red arrows indicate the subsequent effects triggered by the inhibition of relevant signaling pathways. The underlying mechanisms include: GA upregulating NKCC1 and downregulating KCC2, thereby enhancing GABA-mediated excitatory signaling, which leads to excessive calcium influx and calcium overload. This overload then triggers neuroinflammation and exacerbates oxidative stress. Through NMDAR-mediated excitatory/inhibitory imbalance (E/I imbalance), synaptic plasticity is disrupted, with a reduction in PSD95 and related proteins, as well as inhibition of LTP. Furthermore, GA affects the BDNF signaling pathway by enhancing BDNF/P75NTR, inhibiting BDNF/TrkB signaling, and causing BDNF dysregulation. Simultaneously, it interferes with abnormal ncRNA and PTP-1B signaling pathways, inducing endoplasmic reticulum stress, which ultimately results in neuronal damage
